PIGM, phosphatidylinositol glycan anchor biosynthesis, class M (Homo sapiens)
============================================================

Lipid-related gene in the LIPID MAPS Proteome Database (LMP006247). Gene ID 93183. UniProt Q9H3S5.

Synonyms: GPI-MT-I
Alternate names: GPI mannosyltransferase 1; GPI mannosyltransferase I; PIG-M mannosyltransferase; DPM:GlcN-(acyl-)PI mannosyltransferase; dol-P-Man dependent GPI mannosyltransferase; phosphatidylinositol-glycan biosynthesis class M protein
Map Location: 1q23.2
EC Number: 2.4.1.-
Summary: This gene encodes a transmembrane protein that is located in the endoplasmic reticulum and is involved in GPI-anchor biosynthesis. The glycosylphosphatidylinositol (GPI)-anchor is a glycolipid which contains three mannose molecules in its core backbone. The GPI-anchor is found on many blood cells and serves to anchor proteins to the cell surface. This gene encodes a mannosyltransferase, GPI-MT-I, that transfers the first mannose to GPI on the lumenal side of the endoplasmic reticulum. [provided by RefSeq, Jul 2008]
Disease: Glycosylphosphatidylinositol deficiency (GPID) [MIM
Function: Mannosyltransferase involved in glycosylphosphatidylinositol-anchor biosynthesis. Transfers the first alpha-1,4-mannose to GlcN-acyl-PI during GPI precursor assembly.
Pathway: Glycolipid biosynthesis; glycosylphosphatidylinositol- anchor biosynthesis.
Similarity: Belongs to the PIGM family.
Subcellular Location: Endoplasmic reticulum membrane ; Multi-pass membrane protein .
KEGG pathways: Glycosylphosphatidylinositol(GPI)-anchor biosynthesis; Metabolic pathways
Reactome pathways: Synthesis of glycosylphosphatidylinositol (GPI)
GO function: mannosyltransferase activity (IEA)
GO process: cellular protein metabolic process (TAS); C-terminal protein lipidation (TAS); post-translational protein modification (TAS); preassembly of GPI anchor in ER membrane (TAS)
GO component: endoplasmic reticulum membrane (TAS); integral component of membrane (IEA)
Domains: Mannosyltransferase, DXD